Involvement of Kynurenine Pathway in Hepatocellular Carcinoma
Involvement of Kynurenine Pathway in Hepatocellular Carcinoma. Shivani Krishnamurthy, et al. Cancers (Basel). 2021 Oct;13(20):5180. PMC8533819, F3

The KP-mediated immune tolerance and cancer invasion: KP promotes immune tolerance by two different mechanisms. Firstly, elevated IDO1/TDO2 enzyme activity in either tumour or immune cell depletes TRP concentration in its local tumour environment. A TRP-stripped environment induces cell arrest in T-cells while inducing differentiation and proliferation of Treg cells. Secondly, downstream KP metabolites induce cell arrest in T-cells and Treg proliferation by either interaction with AhR or by direct interaction with immune cells themselves. In addition to KP-mediated immune tolerance, elevated KP promotes cancer cell motility and proliferation by either overproduction of NAD+ for cellular repair or byactivation of AhR.

Text mining of the figure suggests these Homo sapiens genes: IL6R, STAT3, AHR, IDO1, ARNT, FOXP3
